Nitrate reduction (denitrification) in Brucella suis biovar 1 (strain 1330)

Class: Nitrogen metabolism

Sub-pathway: dinitrogen from nitrate
Step 4 of 4: Nitrous-oxide reductase, gene nosZ (BRA0275), UniProt Q8FX16, EC 1.7.2.4
  N2 + 2 Fe(III)-[cytochrome c] + H2O = nitrous oxide + 2 Fe(II)-[cytochrome c] + 2 H(+) [RHEA:43108]
  Cofactors: binuclear copper center (CuA), [4Cu-S] cluster, Ca(2+)
  Location: Periplasm
